SRSF1 (serine and arginine rich splicing factor 1)
Homo sapiens, TRRUST v2

Content: regulatory links found by sentence-based text mining and checked by hand

Repressed targets (1):
- NFKB1 (nuclear factor kappa B subunit 1): PMID 19183244

Targets, direction not stated (1):
- MYC (MYC proto-oncogene, bHLH transcription factor): PMID 22545246
